Gde1, glycerophosphodiester phosphodiesterase 1 (Mus musculus)
============================================================

Lipid-related gene in the LIPID MAPS Proteome Database (LMP006077). Gene ID 56209. UniProt Q9JL56.

Synonyms: 1200003M13Rik; Mir16; RGS16
Alternate names: glycerophosphodiester phosphodiesterase 1; membrane interacting protein of RGS16; membrane-interacting protein of RGS16
Map Location: 7 7 F3
EC Number: 3.1.4.44
Catalytic Activity: 1-(sn-glycero-3-phospho)-1D-myo-inositol + H(2)O = myo-inositol + sn-glycerol 3-phosphate.
Cofactor: Name=Mg(2+); Xref=ChEBI:CHEBI:18420; Evidence={ECO:0000250};
Function: Has glycerophosphoinositol phosphodiesterase activity. Has little or no activity towards glycerophosphocholine. GDE1 activity can be modulated by G-protein signaling pathways (By similarity). {ECO:0000250}.
Ptm: N-glycosylated. {ECO:0000250}.
Similarity: Belongs to the glycerophosphoryl diester phosphodiesterase family. {ECO:0000305}.
Similarity: Contains 1 GP-PDE domain. {ECO:0000305}.
Subcellular Location: Cytoplasm {ECO:0000250}. Membrane {ECO:0000250}; Multi-pass membrane protein {ECO:0000250}. Note=Perinuclear vesicles and cell membrane. {ECO:0000250}.
Subunit: Interacts with PRAF2 and RGS16. {ECO:0000250}.
Tissue Specificity: Widely expressed. {ECO:0000269 PubMed:10760272}.
GO function: glycerophosphodiester phosphodiesterase activity (ISS); glycerophosphoinositol glycerophosphodiesterase activity (IEA); metal ion binding (IEA)
GO process: glycerol metabolic process (IEA); G-protein coupled receptor signaling pathway (ISO); lipid metabolic process (IEA)
GO component: cytoplasm (IEA); integral component of plasma membrane (ISS)
Domains: Glycerophosphoryl diester phosphodiesterase; PLC-like phosphodiesterase, TIM beta/alpha-barrel domain